A human disease entry

Genes
* TBX19 (T-box transcription factor 19)

This disease is Adrenocorticotropic hormone deficiency.
KEGG disease H01011
Also called: Isolated ACDH deficiency
Category: Endocrine and metabolic disease

Isolated adrenocorticotropic hormone deficiency (IAD) is a rare disease characterized by low plasma ACTH and cortisol levels and preservation of all other pituitary hormones, that may be an underestimated cause of neonatal death. Recently, loss-of-function mutations in the human TPIT (TBX19) gene were detected in IAD. TPIT is a T-box transcription factor with a specific role in differentiation of the corticotroph lineage. It has been reported that TPIT mutations are responsible for two thirds of neonatal-onset complete IAD but can not be detected in partial or late-onset IAD.

Parent group
* Hypopituitarism

Classification
* Human diseases in ICD-11 classification > 05 Endocrine, nutritional or metabolic diseases > Endocrine diseases > Disorders of the pituitary hormone system > 5A61  Hypofunction or certain other specified disorders of pituitary gland

Cross-references
* ICD-11: 5A61.1
* MeSH: C535668
* OMIM: 201400

References
* Weintrob N et al. Low estriol levels in the maternal triple-marker screen as a predictor of isolated adrenocorticotropic hormone deficiency caused by a new mutation in the TPIT gene. Pediatrics 117:e322-7 (2006) doi:10.1542/peds.2005-1973
* Couture C et al. Phenotypic homogeneity and genotypic variability in a large series of congenital isolated ACTH-deficiency patients with TPIT gene mutations. J Clin Endocrinol Metab 97:E486-95 (2012) doi:10.1210/jc.2011-1659
* Pham LL et al. Clinical, biological and genetic analysis of 8 cases of congenital isolated adrenocorticotrophic hormone (ACTH) deficiency. PLoS One 6:e26516 (2011) doi:10.1371/journal.pone.0026516
